Type: protein
Organism: Homo sapiens

Targets:
- [this protein] up-regulates STAT1 (indirect). PMID 11520787
- [this protein] is a component of Fanconi anemia core complex (complex). PMID 17396147

Regulator: FANCC
Identifier: Q00597
Protein name: Fanconi anemia group C protein